Organism: Pseudomonas aeruginosa PAO1
Location: Cytoplasmic
General function: regulation of transcription, DNA-templated, negative regulation of transporter activity, negative regulation of transcription, DNA-templated, negative regulation of transporter activity
Specific function: DNA binding, sequence-specific DNA binding transcription factor activity, transcription regulatory region DNA binding, transcription regulatory region sequence-specific DNA binding

Protein: transcriptional regulator NfxB (nfxB, PA4600)